Gout
KEGG disease H01532
Category: Musculoskeletal disease

Gout is a kind of arthritis associated with hyperuricemia. It is triggered due to precipitation and deposition of inflammatory monosodium urate crystals in synovial and other tissues, accompanied by severe pain. The most common symptoms include swelling, tenderness, warmth and redness. Mostly, the joint at the base of the big toe is affected, gout progresses with more frequent attacks that involve multiple joints. Joint pain that used to resolve in a week to 10 days could become a milder, but constant pain. Eventually, untreated gout can cause other comorbidities such as high blood pressure, diabetes, chronic kidney disease and cardiovascular disease. The incidence of the disease is more common in 40s men than women, but gout in women after menopause appears increased risk. Recently, the onset in 20s increases. The development of gout is not only associated with sex, age, race and genetics, but also diet and lifestyle are contributed to increasing prevalence of the disease. Epidemiology studies reported that the excessive intake of alcohol and purine rich food, which excessively produce uric acid, leads to accumulation of uric acid.

Genes:
  (GOUT1) ABCG2 (ATP binding cassette subfamily G member 2 (JR blood group))
  (GOUT2) SLC2A9 (solute carrier family 2 member 9)
  (GOUT4) SLC17A3 (solute carrier family 17 member 3)
  (GOUT5/DLACD) LDHD (lactate dehydrogenase D)

Drugs:
  Dexamethasone
  Dexamethasone sodium phosphate
  Hydrocortisone
  Indomethacin
  Naproxen
  Naproxen sodium
  Cortisone acetate
  Allopurinol
  Febuxostat
  Probenecid
  Lesinurad
  Colchicine
  Probenecid and colchicine
  Pegloticase

Subgroups:
  Serum uric acid concentration quantitative trait locus (UAQTL)
  D-lactic aciduria with Gout (DLACD)

Classification:
  Human diseases in ICD-11 classification > 15 Diseases of the musculoskeletal system or connective tissue > Arthropathies > Inflammatory arthropathies > FA25  Gout

Cross-references:
  ICD-11: FA25
  MeSH: D006073
  OMIM: 138900 612076 612671 245450

References:
  Dalbeth N et al. Mechanism of action of colchicine in the treatment of gout. Clin Ther 36:1465-79 (2014) PMID:25151572 [description and drug]
  Sunkureddi P. Gouty arthritis: understanding the disease state and management options in primary care. Adv Ther 28:748-60 (2011) PMID:21894471 [description and drug]
  Bernal JA et al. Gout: optimizing treatment to achieve a disease cure. Ther Adv Chronic Dis 7:135-44 (2016) PMID:26977282 [drug]
  MacFarlane LA and Kim SC. Gout: a review of nonmodifiable and modifiable risk factors. Rheum Dis Clin North Am 40:581-604 (2014) doi:10.1016/j.rdc.2014.07.002
  Dehghan A et al. Association of three genetic loci with uric acid concentration and risk of gout: a genome-wide association study. Lancet 372:1953-61 (2008) PMID:18834626 [ABCG2 SLC2A9 SLC17A3]
  Drabkin M et al. Hyperuricemia and gout caused by missense mutation in d-lactate dehydrogenase. J Clin Invest 129:5163-5168 (2019) PMID:31638601 [LDHD]
